MNXR155955: Scys L c Demand reaction

Reaction: S-Sulfo-L-cysteine [side 1] = S-Sulfo-L-cysteine [side 2]
Mass and charge balanced. Transport between compartments.

The same reaction in each source database:
- BiGG DM_scys__L_c (Scys L c Demand reaction): S-Sulfo-L-cysteine [model boundary] = S-Sulfo-L-cysteine [cytosol]
